30S ribosomal protein S17 (rpsQ, b3311, UniProt P0AG63)

Organism: Escherichia coli K-12 MG1655
General function: translation
Specific function: One of the primary rRNA binding proteins, it binds specifically to the 5'-end of 16S ribosomal RNA. Also plays a role in translational accuracy; neamine-resistant ribosomes show reduced neamine-induced misreading in vitro.

Gene Ontology:
Function: cytosolic small ribosomal subunit; response to antibiotic; rRNA binding; small ribosomal subunit rRNA binding; structural constituent of ribosome; translation